RSK isoforms control motility and other aspects of tumor cell invasion and metastasis
RSK isoforms in cancer cell invasion and metastasis. Florian J. Sulzmaier, et al. Cancer Res. ;73(20):6099-6105. PMC3801100, Figure 1

RSK isoforms control motility and other aspects of tumor cell invasion and metastasis. In response to hypoxia or hyperactivation of the RAF/ERK pathway through oncogenes, RSKs modulate motility and invasion through effects on transcription (1), integrin activity (2), and the remodeling of the actin cytoskeleton (3). (1) RSK1 and RSK2 drive Ras-ERK activated cell motility by inducing a transcriptional program leading to EMT. (2) RSK2 controls Ras mediated inactivation of integrins by phosphorylating Filamin A (FLNa), an adapter protein that binds integrin cytoplasmic tails, suppresses integrin activation and cell adhesion. (3) RSKs modulate cellular adhesions and the remodeling of the actin cytoskeleton either directly through phosphorylation of actin binding proteins (VASP or Hsp27) or indirectly through interference with RhoGTPase signaling (FAK or p27Kip).

Possible Homo sapiens genes, matched automatically to the figure's text: JUN, RHO, PEA15, VASP
